EC 3.1.31.1: micrococcal nuclease (BRENDA) (part 2 of 5)
Reaction: endonucleolytic cleavage to nucleoside 3'-phosphates and 3'-phosphooligonucleotide end-products
Variants in Staphylococcus aureus: L25A site-directed mutagenesis [Roche 2013]; L36A site-directed mutagenesis [Roche 2013]; L38A site-directed mutagenesis [Roche 2013]; ten cavity-containing variants of the highly stable form of the enzyme known as DELTA+PHS SNase are described, the DELTA+ PHS reference protein bears stabilizing substitutions in the C-terminal helix (G50F, V51N, P117G, H124L, and S128A), and a deletion of the mobile X loop (residues 44-49), which is part of the active site. Variants with substitutions in the C-terminal domain and the interface between alpha and beta subdomains showed large amide chemical shift variations relative to the parent protein, moderate, widespread, and compensatory perturbations of the H/D protection factors and increased local dynamics on a nanosecond time scale. In contrast, cavity creation in the beta-barrel subdomain leads to minimal perturbation of the structure of the folded state [Roche 2013]; V23A site-directed mutagenesis [Roche 2013]; V66A site-directed mutagenesis, the mutant shows similar global stability like the wild-type enzyme [Roche 2013]; V74A site-directed mutagenesis [Roche 2013]
Subunits in Staphylococcus aureus: More molten globule-like state [Fink 1993]; More structural stability of a P117G variant [Xie 1994]; More structural properties of the enzyme in oligomeric A-forms [Uversky 1998a]; four distinct conformational states of wild-type and mutant forms [Creighton 1994]; x * 16800 [Sienkiewicz 2007]; structure comparison of isozyme Nuc1 and Nuc2, overview [Hu 2013]; monomer (1 * 16800) [Erlkamp 2014]; the enzyme contains 26.2% alpha-helices, 24.8% beta-sheets, 26.8% beta-turns, 8.7% unordered chains and 7.4% extended chains (6.1% is uncertain), PDB ID: 1STN [Erlkamp 2014]; solution structure of the hyperstable P117G/H124L/S128A mutant enzyme variant, overview [Pais 2012]
Molecular weight in Staphylococcus aureus: 12000 Da (sucrose density gradient centrifugation) [Alexander 1961]; 17000 Da (calculation from sequence of amino acid) [Taniuchi 1966]; 16800 x * 16800 [Sienkiewicz 2007]; 17000 Da (molecular weight is calculated by amino acid sequence, the Cap-SNase fusion protein with a molecular weight of 31000 Da is determines by SDS-PAGE and Western blot analysis) [Zhou 2010]; 16800 Da [Erlkamp 2014]
pH optimum in Staphylococcus aureus: 8.6 [Alexander 1961]; 8.8 [Alexander 1961]; 8.8 (1.0 M sodium borate buffer) [Reddi 1967]; pH optimum depends on Ca2+ concentration [Anfinsen 1971, Guisan 1981]; 8.8 (10 mM Ca2+, soluble enzyme) [Guisan 1981]; 8.8 (100 mM Ca2+, insolubilized enzyme) [Guisan 1981]; 9.5 (10 mM Ca2+, insolubilized enzyme) [Guisan 1981]; 9.5 (1 mM Ca2+, soluble enzyme) [Guisan 1981]; 10 (1 mM Ca2+, insolubilized enzyme) [Guisan 1981]; 6.8 (assay at) [Zhou 2010]; 7.4 (assay at) [Berends 2010]; 8 (assay at) [Peng 2014, He 2013, Beenken 2012]; 4.9 (assay at) [Wang 2012]; 9-10 [Hu 2013]; 10 (recombinant enzyme) [Hu 2013]; 7.5 (assay at) [Mino 2013]; 9 (assay at) [Chen 2012]
pH range in Staphylococcus aureus: 9-10 (depends on Ca2+ concentration) [Anfinsen 1971]; 3-10 (effects of pH on thermonuclease activity of isozymes Nuc1 and Nuc2, profile overview) [Hu 2013]
Temperature optimum in Staphylococcus aureus: 37 °C (assay at) [Zhou 2010, Li 2010, Berends 2010, Peng 2014, He 2013, Mino 2013, Chen 2012]; 22 °C (assay at) [Wang 2012]; 30 °C (assay at) [Beenken 2012]; 50 °C (recombinant enzyme) [Hu 2013]; 55 °C [Hu 2013]
Temperature range in Staphylococcus aureus: 20-80 °C (effects of temperature on thermonuclease activity of isozymes Nuc1 and Nuc2, profile overview) [Hu 2013]
pH stability in Staphylococcus aureus: 5-10 (recombinant mutant enzymes, stable, overview) [Spencer 2013]
Thermal stability in Staphylococcus aureus: 89 °C (10 min) [Alexander 1961]; 90 °C (pH 7.9-8.8, 15 min, 20% loss of activity, pH 3.5 and 9.6, 15 min, 50% loss of activity) [Alexander 1961]; heat-stable extracellular enzyme related structurally to a heat-labile cellular nuclease [Vakil 1984]; 2-O-alpha-mannosylglycerate protects against thermal denaturation. 0.5 M 2-O-alpha-mannosylglycerate increases Tm-value by 7.1°C. 0.5 M glycerol or trehalose increase the Tm-value by 0.8°C and 4.2°C, respectively [Faria 2004]; 54 °C (Tm-value without 2-O-alpha-mannosylglycerate is 53.9°C) [Faria 2004]; 61 °C (Tm-value in presence of 0.5 M 2-O-alpha-mannosylglycerate) [Faria 2004]; 15-80 °C (temperature range for studying the thermal unfolding transitions) [Maki 2007]; 48 °C (melting point of the Trp91 insertion mutant enzyme) [Maki 2007]; 48.3 °C (melting point of the Trp15 insertion mutant enzyme) [Maki 2007]; 53 °C (melting point of the Trp102 insertion mutant enzyme) [Maki 2007]; 53 °C (melting point of the Trp61 insertion mutant enzyme) [Maki 2007]; 54.5 °C (melting point of the Trp27 insertion mutant enzyme) [Maki 2007]; 56.6 °C (melting point of the Trp76 insertion mutant enzyme) [Maki 2007]; 57 °C (melting point of the Trp121 insertion mutant enzyme) [Maki 2007]; 66.3 °C (melting point of the wild type enzyme) [Maki 2007]; 51.7 °C (melting point of K45C mutant with bound 5,5'-dithiobis-2-nitrobenzoic acid label) [Chow 2008]; 52.4 °C (melting point of K45C mutant) [Chow 2008]; 53.1 °C (melting point of wild-type protein) [Chow 2008]; thermostable enzyme [Hu 2013]; temperature- and pressure-dependent stability diagram, thermodynamic properties, and folding reaction kinetics of the small, single-domain monomeric staphylococcal nuclease in presence or absence of macromolecular crowder agent Ficoll PM 70, which behaves as a semi-rigid spheroid with a hydrodynamic radius of about 5 nm, detailed overview. Increasing the temperature from 25°C to 57°C exhibits no change of the size of the crowder particles within the experimentalerror. No significant changes in particle size are detected by raising the pressure up to 2.5 kbar. The measured translational diffusion times indicate that, depending on the size of the protein, themicroviscosity of Ficoll PM70 is only about 4-6 times larger than the microviscosity of pure water [Erlkamp 2014]; 75 °C (1 h, heat-treated isozyme Nuc1 is still able to degrade the DNA substrate) [Kiedrowski 2014]; 75 °C (1 h, heat-treated isozyme Nuc2 is still able to degrade the DNA substrate) [Kiedrowski 2014]
Thermal stability in Staphylococcus aureus: different concentrations of mannosylglycerate or presence of urea at 0.25M show no correlation with changes in the thermodynamic stability of the P117G/H124L/S128A mutant enzyme [Pais 2012]
Stability in Staphylococcus aureus: no loss of activity during lyophilization [Sulkowski 1966]; 2-O-alpha-mannosylglycerate protects against thermal denaturation, 0.5 M 2-O-alpha-mannosylglycerate increases Tm-value by 7.1°C. 0.5 M glycerol or trehalose increase the Tm-value by 0.8°C and 4.2°C, respectively [Faria 2004]; enzyme tryptophan fluorescence spectra, fluorescence measurements of protein unfolding under pressure, high-pressure fluorescence spectroscopy and single value decomposition analysis, overview [Wang 2012]; correlation between the magnitude of protein stabilization and the restriction of fast backbone motions, mannosylglycerate restricts local motions in addition to the global motions of the protein. Unfolding/folding pathway remain undisturbed in the presence of mannosylglycerate but the solute shows a specific effect on the local motions of beta-sheet residues [Pais 2012]
Oxidation stability in Staphylococcus aureus: ongoing denaturation by exposure to oxidative stress brought on by illumination of a solution containing 0.145 mM enzyme and 0.5 mM fullerol with polychromatic white light [Sienkiewicz 2007]
Crystal structure in Staphylococcus aureus: x-ray structure [Cotton 1971]; crystal structure of binary Ca2+ and pdTp complexes of the D21E mutant enzyme [Libson 1994]; three-dimensional diffuse x-ray scattering from crystals of the enzyme [Wall 1997]; crystal structure analysis, PDB ID 2SNS [Allan 2012]
Cloning in Staphylococcus aureus: expression of poly-his-nuclease R in Escherichia coli [Yuanhe 1997]; proline free mutant [Shan 2007]; recombinant Trp insertion enzymes [Maki 2007]; expressed in Escherichia coli [Sienkiewicz 2007]; expression of wild type and mutant proteins in Escherichia coli BL21(DE3), formation of inclusion bodies [Onitsuka 2008]; staphylococcal nuclease fused at its N-terminus to signal peptide of the lactococcal Usp45 protein (SP Usp45-NucB), as reporter for expression and secretion in Lactobacillus bulgaricus, SDS PAGE and western blot of culture supernatant and cell lysate used for analysis [Chouayekh 2009]; purification of DNA from the cell-associated herpesvirus Marek's disease virus. 150 U of Micrococcal nuclease added to gallid herpesvirus type 2 virus infected cells (GaHV-2 strain 648A) in 100 microl reaction volume, digestion followed by PEG precipitation yields high-molecular weight DNA of greater than 75% pure GaHV-2 DNA suitability for both direct pyrosequencing and further amplification using isothermal polymerase [Volkening 2009]; generation of Vibrio anguillarum ghost by coexpression of PhiX 174 Lysis E gene and SNA gene. Gene fragment encoding SNA amplified by PCR using Staphlococcus aureus genomic DNA. construction of plasmid pRK-lambda-P(R)-cI-SNA. Construction of dual vector expressing PhiX 174 lysis E gene and SNA: pRK-kP(R)-cI-E-SNA. Transformation of Escherichia coli SM10-lambda-pir used as donor for plasmid transfer with Vibrio anguillarum via conjugation. Induction of protein expression by temperature elevation [Kwon 2009]; a plasmid pcDNA-Cap-SNase is constructed for expressing a fusion protein of classical swine fever virus capsid Cap and staphylococcal nuclease, a mammalian cell line PK-15 expressing stably the fusion protein Cap-SNase [Zhou 2010]; the enzyme is cloned into an expression-secretion vector lacking its own signal peptide but being fused to a lactococcal sequence encoding a signal peptide. It is then fused to a lactococcal sequence encoding a signal peptide. Functional recombinant expression of the enzyme under the control of a lactococcal promoter, that is inducible by zinc starvation, in Lactococcus lactis subsp. cremoris model strain MG1363, the enzyme is secreted to the GM17v culture medium, expression method optimization, overview [Tremillon 2010]; gene nuc1, recombinant expression in Escherichia coli strain BL21(DE3) [Tang 2011]; SaeRS is required for expression of the nuc gene, expression from plasmid containing the nuc promoter coupled to sGFP (pCM20), transformed into the Staphylococcus aureus USA300 wild-type-LAC and sae, agr, and sigB mutant strains [Olson 2013]
Cloning in Staphylococcus aureus: gene nuc1, sequence comparison and phylogenetic analysis, functional recombinant expression in Escherichia coli strain BL21(DE3) [Hu 2013]; gene nuc2, sequence comparison and phylogenetic analysis, functional recombinant expression in Escherichia coli strain BL21(DE3) [Hu 2013]; transient replication of HPV-18 mutant ori plasmids with gene-delivered chimeric mutant AZP-SNase, overexpression of recombinant mutant chimeric enzyme, hybrid nuclease AZP-SNase, in Escherichia coli [Mino 2013]; gene nuc1, sequence comparison, recombinant expression of C-terminally His6-tagged isozyme Nuc1 in Escherichia coli strain strain ER2566 [Kiedrowski 2014]; gene nuc2, sequence comparison, the portion of nuc2 encoding amino acids N26-K177 is amplified from AH1263 genomic DNA, recombinant expression of the truncated version as C-terminally His6-tagged isozyme Nuc2, and expression of isozyme Nuc2 as fusion proteins Nuc2-GFP and Nuc2-PhoA, respectively, in Escherichia coli strain strain ER2566, creating strain AH2591. Expression of recombinant chimeric His-tagged fusion proteins in Staphylococcus aureus nuc-deficient mutant strain AH1680 [Kiedrowski 2014]; overexpression of wild-type and mutant enzymes in Escherichia coli [Roche 2013]
Purification in Staphylococcus aureus: proline free mutant [Shan 2007]; recombinant enzyme [Maki 2007]; recombinant protein [Sienkiewicz 2007]; recombinant proteins [Onitsuka 2008]; recombinant enzyme from Lactococcus lactis cell culture medium by cation exchange chromatography [Tremillon 2010]; recombinant His-tagged truncated isozyme Nuc2 lacking the N-terminal membrane anchor by nickel-affinity chromatography [Kiedrowski 2014]; recombinant wild-type and mutant enzymes from Escherichia coli [Roche 2013]
Renaturation in Staphylococcus aureus: high concentration of urea and guanidinium chloride denaturation is completely reversible at pH 3.5-3.7, 55-65°C [Anfinsen 1971]; refolding of acid-unfolded enzyme induced anions [Uversky 1998b]
Application in Staphylococcus aureus: analysis (staphylococcal nuclease fused at its N-terminus to signal peptide of the lactococcal Usp45 protein (SP Usp45-NucB), as reporter for expression and secretion in Lactobacillus bulgaricus) [Chouayekh 2009]; analysis (purification of DNA from the cell-associated herpesvirus Marekยs disease virus) [Volkening 2009]; drug development (generation of Vibrio anguillarum ghost by coexpression of PhiX 174 Lysis E gene and SNA gene, potential vaccine for fishes against vibriosis) [Kwon 2009]; medicine (capsid-targeted viral inactivation as an antiviral strategy against classical swine fever infection, the fusion protein Cap-SNase can inhibit effectively the production of classical swine fever virus, resulting in a reduction in infectious titers) [Zhou 2010]; analysis (the enzyme is a useful tool for mapping chromatin structure in eukaryotes, usage of the enzyme to determine the positions of nucleosomes within a region of DNA to identify dynamic changes induced during gene regulation) [Li 2010]; molecular biology (the enzyme is a useful tool for mapping chromatin structure in eukaryotes, usage of the enzyme to determine the positions of nucleosomes within a region of DNA to identify dynamic changes induced during gene regulation) [Li 2010]; molecular biology (purified enzyme can be used as an exogenous reagent to clear cellular extracts and improve protein purification) [Tremillon 2010]; analysis (the existence of MNase can be the standard to identify Staphylococcus aureus, and the content of MNase can be used to evaluate the pathogenicity of Staphylococcus aureus, usage of a graphene oxide-based biosensor, method development, overview) [He 2013]; analysis the enzyme is very widely used to map nucleosomes [Allan 2012]; analysis (combined MNase/exoIII digestion can be applied to in situ chromatin for unbiased genome-wide mapping of nucleosome positions that is not influenced by DNA sequences at the core/linker junctions. The same approach can be also used for the precise mapping of the extent of linker DNA protection by H1 and other protein factors associated with nucleosome linkers) [Nikitina 2013]; molecular biology (combined MNase/exoIII digestion can be applied to in situ chromatin for unbiased genome-wide mapping of nucleosome positions that is not influenced by DNA sequences at the core/linker junctions. The same approach can be also used for the precise mapping of the extent of linker DNA protection by H1 and other protein factors associated with nucleosome linkers) [Nikitina 2013]
Names used in Staphylococcus aureus: staphylococcal nuclease [Shan 2007, Maki 2007, Sienkiewicz 2007, Fitzkee 2008, Onitsuka 2008, Chow 2008, Zhou 2010, Wang 2011, Tremillon 2010, Tang 2011, Wang 2012, Talla 2013, Hu 2013, Erlkamp 2014, Mino 2013, Pais 2012, Roche 2013]; SNase [Maki 2007, Onitsuka 2008, Chow 2008, Zhou 2010, Wang 2011, Tremillon 2010, Wang 2012, Erlkamp 2014, Mino 2013, Pais 2012, Roche 2013]; staphylococcus aureus nuclease (Nuc, named NucB when secreted as an active 168-amino acid-long polypeptide) [Chouayekh 2009]; Micrococcal nuclease [Volkening 2009, Li 2010]; SNA [Kwon 2009]; Staphylococcal nuclease A [Kwon 2009]; staphylococcus aureus nuclease [Zhou 2010, Berends 2010, Olson 2013]; MN ase [Li 2010]; Nuc [Tremillon 2010, Kiedrowski 2014]; thermonuclease [Tremillon 2010, Hu 2013]; NUC1 [Tang 2011, Hu 2013]; MNase [Peng 2014, He 2013, Allan 2012, Nikitina 2013, Chen 2012]; Nuc2 [Hu 2013, Kiedrowski 2014]
Organism in Staphylococcus aureus: 209P [Okabayashi 1974]; mutant D21E [Libson 1994]; mutant P117G [Xie 1994]; mutant V66W [Eftink 1996]

References:
[Alexander 1961] Alexander, M.; Heppel, L.A.; Hurwitz, J. The purification and properties of micrococcal nuclease (1961), J. Biol. Chem., 236, 3014-3019.
[Reddi 1967] Reddi, K.K. Micrococcal nuclease (1967), Methods Enzymol., 12, 257-262.
[Sulkowski 1966] Sulkowski, E.; Laskowski, M. Phosphatase-free crystalline micrococcal nuclease (1966), J. Biol. Chem., 241, 4386-4388.
[Taniuchi 1966] Taniuchi, H.; Anfinsen, C.B. The amino acid sequence of an extracellular nuclease of Staphylococcus aureus (1966), J. Biol. Chem., 241, 4366-4385.
[Cotton 1971] Cotton, F.A.; Hazen, E.E. Staphylococcal nuclease x-ray structure (1971), The Enzymes, 3rd Ed. (Boyer, P. D. , ed. ), 4, 153-175.
[Anfinsen 1971] Anfinsen, C.B; Cuatrecasas, P.; Taniuchi, H. Staphylococcal nuclease chemical properties and catalysis (1971), The Enzymes, 3rd Ed. (Boyer, P. D. , ed. ), 4, 177-204.
[Okabayashi 1974] Okabayashi, K.; Mizuno, D. Surface-bound nuclease of Staphylococcus aureus: localization of the enzyme (1974), J. Bacteriol., 117, 215-221.
[Guisan 1981] Guisan, J.M.; Ballesteros, A. Hydrolysis of nucleic acids by sepharose-micrococcal endonuclease (1981), Enzyme Microb. Technol., 3, 313-320.
[Vakil 1984] Vakil, B.V.; Ramakrishnan, N.; Pradhan, D.S. Identification of a heat-labile cellular nuclease in Staphylococcus aureus with properties similar to the extracellular nuclease (EC 3.1.4.7) (1984), Arch. Microbiol., 139, 240-244.
[Fink 1993] Fink, A.L.; Calciano, L.J.; Goto, Y.; Nishimura, M.; Swedberg, S.A. Characterization of the stable, acid-induced, molten globule-like state of staphylococcal nuclease (1993), Protein Sci., 2, 1155-1160.
[Libson 1994] Libson, A.M.; Gittis, A.G.; Lattman, E.E. Crystal structures of the binary Ca2+ and pdTp complexes and the ternary complex of the Asp21-->Glu mutant of staphylococcal nuclease. Implications for catalysis and ligand binding (1994), Biochemistry, 33, 8007-8016.
[Xie 1994] Xie, D.; Fox, R.; Freire, E. Thermodynamic characterization of an equilibrium folding intermediate of staphylococcal nuclease (1994), Protein Sci., 3, 2175-2184.
[Eftink 1996] Eftink, M.R.; Ionescu, R.; Ramsay, G.D.; Wong, C.Y.; Wu, J.Q.; Maki, A.H. Thermodynamics of the unfolding and spectroscopic properties of the V66W mutant of staphylococcal nuclease and its 1-136 fragment (1996), Biochemistry, 35, 8084-8094.
[Wall 1997] Wall, M.E.; Ealick, S.E.; Gruner, S.M. Three-dimensional diffuse x-ray scattering from crystals of staphylococcal nuclease (1997), Proc. Natl. Acad. Sci. USA, 94, 6180-6184.
[Uversky 1998a] Uversky, V.N.; Fink, A.L. Structural properties of staphylococcal nuclease (1998), Biochemistry, 63, 463-469.
[Creighton 1994] Creighton, T.E.; Shortle, D. Electrophoretic characterization of the denaturated states of staphylococcal nuclease (1994), J. Mol. Biol., 242, 670-682.
[Yuanhe 1997] Yuanhe, L.; Zhaojie, L.; Guozhong, J. Overexpression, purification of poly-his-nuclease R and its potential use (1997), Biotechnol. Tech., 11, 729-732.
[Uversky 1998b] Uversky, V.N.; Karnoup, A.S.; Segel, D.J.; Seshadri, S.; Doniach, S.; Fink, A.L. Anion-induced folding of staphylococcal nuclease: characterization of multiple equilibrium partially folded intermediates (1998), J. Mol. Biol., 278, 879-894.
[Faria 2004] Faria, T.Q.; Lima, J.C.; Bastos, M.; Macanita, A.L.; Santos, H. Protein stabilization by osmolytes from hyperthermophiles: effect of mannosylglycerate on the thermal unfolding of recombinant nuclease a from Staphylococcus aureus studied by picosecond time-resolved fluorescence and calorimetry (2004), J. Biol. Chem., 279, 48680-48691.
[Shan 2007] Shan, L.; Tong, Y.; Xie, T.; Wang, M.; Wang, J. Restricted backbone conformational and motional flexibilities of loops containing peptidyl-proline bonds dominate the enzyme activity of staphylococcal nuclease (2007), Biochemistry, 46, 11504-11513.
[Maki 2007] Maki, K.; Cheng, H.; Dolgikh, D.A.; Roder, H. Folding kinetics of staphylococcal nuclease studied by tryptophan engineering and rapid mixing methods (2007), J. Mol. Biol., 368, 244-255.
[Sienkiewicz 2007] Sienkiewicz, A.; Vileno, B.; Pierzchala, K.; Czuba, M.; Marcoux, P.; Graczyk, A.; Fajer, P.G.; Forro, L. Oxidative stress-mediated protein conformation changes: ESR study of spin-labelled staphylococcal nuclease (2007), J. Phys. Condens. Matter, 19, 285201/1-285201/13.
[Fitzkee 2008] Fitzkee, N.C.; Garcia-Moreno E.B. Electrostatic effects in unfolded staphylococcal nuclease (2008), Protein Sci., 17, 216-227.
[Onitsuka 2008] Onitsuka, M.; Kamikubo, H.; Yamazaki, Y.; Kataoka, M. Mechanism of induced folding: Both folding before binding and binding before folding can be realized in staphylococcal nuclease mutants (2008), Proteins, 72, 837-847.
[Chow 2008] Chow, C.Y.; Wu, M.C.; Fang, H.J.; Hu, C.K.; Chen, H.M.; Tsong, T.Y. Compact dimension of denatured states of staphylococcal nuclease (2008), Proteins, 72, 901-909.
[Chouayekh 2009] Chouayekh, H.; Serror, P.; Boudebbouze, S.; Maguin, E. Highly efficient production of the staphylococcal nuclease reporter in Lactobacillus bulgaricus governed by the promoter of the hlbA gene (2009), FEMS Microbiol. Lett., 293, 232-239.
[Volkening 2009] Volkening, J.D.; Spatz, S.J. Purification of DNA from the cell-associated herpesvirus Mareks disease virus for 454 pyrosequencing using micrococcal nuclease digestion and polyethylene glycol precipitation (2009), J. Virol. Methods, 157, 55-61.
[Kwon 2009] Kwon, S.R.; Kang, Y.J.; Lee, D.J.; Lee, E.H.; Nam, Y.K.; Kim, S.K.; Kim, K.H. Generation of Vibrio anguillarum Ghost by Coexpression of PhiX 174 Lysis E gene and Staphylococcal Nuclease A Gene (2009), Mol. Biotechnol., 42, 154-159.
[Zhou 2010] Zhou, B.; Liu, K.; Wei, J.C.; Mao, X.; Chen, P.Y. Inhibition of replication of classical swine fever virus in a stable cell line by the viral capsid and Staphylococcus aureus nuclease fusion protein (2010), J. Virol. Methods, 167, 79-83.
[Wang 2011] Wang, C.C.; Tsong, T.Y.; Hsu, Y.H.; Marszalek, P.E. Inhibitor binding increases the mechanical stability of staphylococcal nuclease (2011), Biophys. J., 100, 1094-1099.
[Li 2010] Li, L.; Arnosti, D. Fine mapping of chromatin structure in Drosophila melanogaster embryos using micrococcal nuclease (2010), Fly, 4, 213-215.
[Berends 2010] Berends, E.T.; Horswill, A.R.; Haste, N.M.; Monestier, M.; Nizet, V.; von Koeckritz-Blickwede, M. Nuclease expression by Staphylococcus aureus facilitates escape from neutrophil extracellular traps (2010), J. Innate Immun., 2, 576-586.
[Tremillon 2010] Tremillon, N.; Issaly, N.; Mozo, J.; Duvignau, T.; Ginisty, H.; Devic, E.; Poquet, I. Production and purification of staphylococcal nuclease in Lactococcus lactis using a new expression-secretion system and a pH-regulated mini-reactor (2010), Microb. Cell Fact., 9, 37.
[Tang 2011] Tang, J.; Kang, M.; Chen, H.; Shi, X.; Zhou, R.; Chen, J.; Du, Y. The staphylococcal nuclease prevents biofilm formation in Staphylococcus aureus and other biofilm-forming bacteria (2011), Sci. China Life Sci., 54, 863-869.
[Peng 2014] Peng, Y.; Jiang, J.; Yu, R. Label-free and sensitive detection of micrococcal nuclease activity using DNA-scaffolded silver nanoclusters as a fluorescence indicator (2014), Anal. Methods, 6, 4090-4094.
[Wang 2012] Wang, S.; Tate, M.W.; Gruner, S.M. Protein crowding impedes pressure-induced unfolding of staphylococcal nuclease (2012), Biochim. Biophys. Acta, 1820, 957-961.
[Talla 2013] Talla, D.; Stites, W.E. The fluorescence detected guanidine hydrochloride equilibrium denaturation of wild-type staphylococcal nuclease does not fit a three-state unfolding model (2013), Biochimie, 95, 1386-1393.
[Spencer 2013] Spencer, D.; Bertrand, G.M.; Stites, W.E. The pH dependence of staphylococcal nuclease stability is incompatible with a three-state denaturation model (2013), Biophys. Chem., 180-181, 86-94.
[He 2013] He, Y.; Xiong, L.H.; Xing, X.J.; Tang, H.W.; Pang, D.W. An ultra-high sensitive platform for fluorescence detection of micrococcal nuclease based on graphene oxide (2013), Biosens. Bioelectron., 42, 467-473.
[Beenken 2012] Beenken, K.E.; Spencer, H.; Griffin, L.M.; Smeltzer, M.S. Impact of extracellular nuclease production on the biofilm phenotype of Staphylococcus aureus under in vitro and in vivo conditions (2012), Infect. Immun., 80, 1634-1638.
[Olson 2013] Olson, M.E.; Nygaard, T.K.; Ackermann, L.; Watkins, R.L.; Zurek, O.W.; Pallister, K.B.; Griffith, S.; Kiedrowski, M.R.; Flack, C.E.; Kavanaugh, J.S.; Kreiswirth, B.N.; Horswill, A.R.; Voyich, J.M. Staphylococcus aureus nuclease is an SaeRS-dependent virulence factor (2013), Infect. Immun., 81, 1316-1324.
[Allan 2012] Allan, J.; Fraser, R.M.; Owen-Hughes, T.; Keszenman-Pereyra, D. Micrococcal nuclease does not substantially bias nucleosome mapping (2012), J. Mol. Biol., 417, 152-164.
[Nikitina 2013] Nikitina, T.; Wang, D.; Gomberg, M.; Grigoryev, S.A.; Zhurkin, V.B. Combined micrococcal nuclease and exonuclease III digestion reveals precise positions of the nucleosome core/linker junctions: implications for high-resolution nucleosome mapping (2013), J. Mol. Biol., 425, 1946-1960.
[Hu 2013] Hu, Y.; Meng, J.; Shi, C.; Hervin, K.; Fratamico, P.M.; Shi, X. Characterization and comparative analysis of a second thermonuclease from Staphylococcus aureus (2013), Microbiol. Res., 168, 174-182.
[Erlkamp 2014] Erlkamp, M.; Grobelny, S.; Winter, R. Crowding effects on the temperature and pressure dependent structure, stability and folding kinetics of Staphylococcal nuclease (2014), Phys. Chem. Chem. Phys., 16, 5965-5976.
[Mino 2013] Mino, T.; Mori, T.; Aoyama, Y.; Sera, T. Gene- and protein-delivered zinc finger-staphylococcal nuclease hybrid for inhibition of DNA replication of human papillomavirus (2013), PLoS ONE, 8, e56633.
[Kiedrowski 2014] Kiedrowski, M.R.; Crosby, H.A.; Hernandez, F.J.; Malone, C.L.; McNamara, J.O.; Horswill, A.R. Staphylococcus aureus Nuc2 is a functional, surface-attached extracellular nuclease (2014), PLoS ONE, 9, e95574.
[Pais 2012] Pais, T.M.; Lamosa, P.; Matzapetakis, M.; Turner, D.L.; Santos, H. Mannosylglycerate stabilizes staphylococcal nuclease with restriction of slow beta-sheet motions (2012), Protein Sci., 21, 1126-1137.
[Roche 2013] Roche, J.; Caro, J.A.; Dellarole, M.; Guca, E.; Royer, C.A.; Garcia-Moreno, B.E.; Garcia, A.E.; Roumestand, C. Structural, energetic, and dynamic responses of the native state ensemble of staphylococcal nuclease to cavity-creating mutations (2013), Proteins, 81, 1069-1080.
[Chen 2012] Chen, Y.; Wang, L.; Jiang, W. Micrococcal nuclease detection based on peptide-bridged energy transfer between quantum dots and dye-labeled DNA (2012), Talanta, 97, 533-538.